Organism: Mus musculus

Ligands in cell-cell communication lists:
- Epha1 (Ephrin type-A receptor 1): listed by Baccin 2020, ConnectomeDB2025, OmniPath ligrecextra; most lists have ligand and receptor the other way round; inferred from the human pair; membrane ligand; curators' verdict: not expressed; PMID 22568954
- Epha2 (Ephrin type-A receptor 2): listed by Baccin 2020, ConnectomeDB2025, OmniPath ligrecextra; most lists have ligand and receptor the other way round; inferred from the human pair; membrane ligand; curators' verdict: not expressed; PMID 15777695, 22568954, 12907451
- Epha4 (Ephrin type-A receptor 4): listed by Baccin 2020, ConnectomeDB2025, OmniPath ligrecextra; most lists have ligand and receptor the other way round; inferred from the human pair; membrane ligand; curators' verdict: not expressed; PMID 22568954, 12496762
- Epha7 (Ephrin type-A receptor 7): listed by Baccin 2020, ConnectomeDB2025, OmniPath ligrecextra; most lists have ligand and receptor the other way round; inferred from the human pair; membrane ligand; curators' verdict: not expressed; PMID 22568954, 10366629
- Epha8 (Ephrin type-A receptor 8): listed by Baccin 2020, ConnectomeDB2025, OmniPath ligrecextra; most lists have ligand and receptor the other way round; inferred from the human pair; membrane ligand; curators' verdict: not expressed; PMID 22568954
- Epha3 (Ephrin type-A receptor 3): listed by Baccin 2020, ConnectomeDB2025; most lists have ligand and receptor the other way round; inferred from the human pair; membrane ligand; curators' verdict: not expressed; PMID 22568954
- Epha5 (Ephrin type-A receptor 5): listed by Baccin 2020, ConnectomeDB2025; most lists have ligand and receptor the other way round; inferred from the human pair; membrane ligand; curators' verdict: not expressed; PMID 22568954
- Epha6 (Ephrin type-A receptor 6): listed by Baccin 2020, ConnectomeDB2025; most lists have ligand and receptor the other way round; inferred from the human pair; membrane ligand; curators' verdict: not expressed; PMID 22568954
- Ephb1 (Ephrin type-B receptor 1): listed by Baccin 2020, OmniPath ligrecextra; most lists have ligand and receptor the other way round; membrane ligand; curators' verdict: not expressed
- Efna5 (Ephrin-A5): listed by NicheNet v1; predicted
- Epha10 (Ephrin type-A receptor 10): listed by ConnectomeDB2025; inferred from the human pair; PMID 15777695
- Ephb2 (Ephrin type-B receptor 2): listed by ConnectomeDB2025; inferred from the human pair; PMID 22568954

Receptor: Efna3
Protein name: Ephrin-A3